Curated chemical-gene interactions, Comparative Toxicogenomics Database
Organism: Mus musculus

Effects on cell and tissue processes:
- [Heroin affects fatty acid metabolic process] which results in decreased abundance of the compound, in Liver (PMID 36502556)

Compound: 5-oxo-6,8,11,14-eicosatetraenoic acid (MeSH C080828)
